Glycolysis in Drosophila pseudoobscura pseudoobscura (Fruit fly)

Class: Carbohydrate degradation

Sub-pathway: pyruvate from D-glyceraldehyde 3-phosphate
Step 1 of 5: Glyceraldehyde-3-phosphate dehydrogenase 2, gene Gapdh2, UniProt O44104, EC 1.2.1.12
  D-glyceraldehyde 3-phosphate + phosphate + NAD(+) = (2R)-3-phospho-glyceroyl phosphate + NADH + H(+) [RHEA:10300]
  Location: Cytoplasm
